ANKRD20A3P (Homo sapiens): relations recorded in Comparative Toxicogenomics Database

ANKRD20A3P is affected by cadmium atom [PMID 24376830, 35301059]; cadmium dichloride [PMID 26472689]; testosterone [PMID 33359661]; valproic acid [PMID 29154799].